Polypeptide chain elongation in Rhodopseudomonas palustris (strain BisA53)

Class: Protein biosynthesis

Member: Elongation factor P, gene efp (RPE_2930), UniProt Q07MG7
  Location: Cytoplasm
  Function: Involved in peptide bond synthesis. Stimulates efficient translation and peptide-bond synthesis on native or reconstituted 70S ribosomes in vitro. Probably functions indirectly by altering the affinity of the ribosome for aminoacyl-tRNA, thus increasing their reactivity as acceptors for peptidyl transferase.
  Evidence for the pathway: by sequence model
